Mouse Ext1 PMID:22411800
GO-CAM causal activity model. Organism: Mus musculus.

Activities:
1. activity of Ext1 [mutant phenotype: PMID 22411800]
   occurs in: amygdala [PMID 22411800]
   is causally upstream of or within synaptic transmission, glutamatergic [mutant phenotype: PMID 22411800]
2. activity of Ext1 [mutant phenotype: PMID 22411800]
   is causally upstream of or within step 3 (response to light intensity) [mutant phenotype: PMID 22411800]
3. response to light intensity
   part of: behavior [PMID 22411800]
4. activity of Ext1 [mutant phenotype: PMID 22411800]
   is causally upstream of or within step 5 (vocalization behavior) [mutant phenotype: PMID 22411800]
5. vocalization behavior
   part of: behavior [PMID 22411800]
6. activity of Ext1 [mutant phenotype: PMID 22411800]
   is causally upstream of or within step 7 (fear response) [mutant phenotype: PMID 22411800]
7. fear response
   part of: behavior [PMID 22411800]
8. activity of Ext1 [mutant phenotype: PMID 22411800]
   is causally upstream of or within step 9 (motor behavior) [mutant phenotype: PMID 22411800]
9. motor behavior
   part of: behavior [PMID 22411800]
10. activity of Ext1 [mutant phenotype: PMID 22411800]
   is causally upstream of or within step 11 (social behavior) [mutant phenotype: PMID 22411800] (impairments in social interaction)
11. social behavior
   part of: behavior [PMID 22411800]
Other statements:
- pyramidal neuron (part of amygdala) [mutant phenotype: PMID 22411800]

Gene products: Ext1